Category: IG;OtherCD1
Organism: Homo sapiens
Source: Almen2009, classes

Members (5):
- CD1A, CD1B, CD1C, CD1D, CD1E